Drug: Hydrochlorothiazide and triamterene
KEGG drug D10269
Also called: Dyazide (TN)

## Properties
* Component: Hydrochlorothiazide, Triamterene

## Efficacy
* Antihypertensive

## Diseases
* Hypertension

## Products
* TRIAMTERENE AND HYDROCHLOROTHIAZIDE (A-S Medication Solutions), TRIAMTERENE AND HYDROCHLOROTHIAZIDE (A-S Medication Solutions), TRIAMTERENE AND HYDROCHLOROTHIAZIDE (A-S Medication Solutions), TRIAMTERENE AND HYDROCHLOROTHIAZIDE (A-S Medication Solutions), TRIAMTERENE AND HYDROCHLOROTHIAZIDE (A-S Medication Solutions), TRIAMTERENE AND HYDROCHLOROTHIAZIDE (A-S Medication Solutions), TRIAMTERENE AND HYDROCHLOROTHIAZIDE (A-S Medication Solutions), TRIAMTERENE AND HYDROCHLOROTHIAZIDE (A-S Medication Solutions), TRIAMTERENE AND HYDROCHLOROTHIAZIDE (Actavis Pharma), TRIAMTERENE AND HYDROCHLOROTHIAZIDE (Advagen Pharma), TRIAMTERENE AND HYDROCHLOROTHIAZIDE (American Health Packaging), TRIAMTERENE AND HYDROCHLOROTHIAZIDE (Aphena Pharma Solutions - Tennessee), TRIAMTERENE AND HYDROCHLOROTHIAZIDE (Aphena Pharma Solutions - Tennessee), TRIAMTERENE AND HYDROCHLOROTHIAZIDE (Aphena Pharma Solutions - Tennessee), TRIAMTERENE AND HYDROCHLOROTHIAZIDE (Aphena Pharma Solutions - Tennessee), TRIAMTERENE AND HYDROCHLOROTHIAZIDE (Apotex Corp.), TRIAMTERENE AND HYDROCHLOROTHIAZIDE (BluePoint Laboratories), TRIAMTERENE AND HYDROCHLOROTHIAZIDE (BluePoint Laboratories), TRIAMTERENE AND HYDROCHLOROTHIAZIDE (Bryant Ranch Prepack), TRIAMTERENE AND HYDROCHLOROTHIAZIDE (Bryant Ranch Prepack), TRIAMTERENE AND HYDROCHLOROTHIAZIDE (Bryant Ranch Prepack), TRIAMTERENE AND HYDROCHLOROTHIAZIDE (Bryant Ranch Prepack), TRIAMTERENE AND HYDROCHLOROTHIAZIDE (Bryant Ranch Prepack), TRIAMTERENE AND HYDROCHLOROTHIAZIDE (Bryant Ranch Prepack), TRIAMTERENE AND HYDROCHLOROTHIAZIDE (Bryant Ranch Prepack), TRIAMTERENE AND HYDROCHLOROTHIAZIDE (Chartwell RX), TRIAMTERENE AND HYDROCHLOROTHIAZIDE (DirectRX), TRIAMTERENE AND HYDROCHLOROTHIAZIDE (Golden State Medical Supply), TRIAMTERENE AND HYDROCHLOROTHIAZIDE (Lake Erie Medical DBA Quaity Care Products LLC), TRIAMTERENE AND HYDROCHLOROTHIAZIDE (Lannett Company), TRIAMTERENE AND HYDROCHLOROTHIAZIDE (Medsource Pharmaceuticals), TRIAMTERENE AND HYDROCHLOROTHIAZIDE (Northwind Pharmaceuticals), TRIAMTERENE AND HYDROCHLOROTHIAZIDE (Northwind Pharmaceuticals), TRIAMTERENE AND HYDROCHLOROTHIAZIDE (Northwind Pharmaceuticals), TRIAMTERENE AND HYDROCHLOROTHIAZIDE (Northwind Pharmaceuticals), TRIAMTERENE AND HYDROCHLOROTHIAZIDE (Northwind Pharmaceuticals), TRIAMTERENE AND HYDROCHLOROTHIAZIDE (Northwind Pharmaceuticals), TRIAMTERENE AND HYDROCHLOROTHIAZIDE (Northwind Pharmaceuticals), TRIAMTERENE AND HYDROCHLOROTHIAZIDE (Northwind Pharmaceuticals), TRIAMTERENE AND HYDROCHLOROTHIAZIDE (Northwind Pharmaceuticals), TRIAMTERENE AND HYDROCHLOROTHIAZIDE (NuCare Pharmaceuticals), TRIAMTERENE AND HYDROCHLOROTHIAZIDE (PD-Rx Pharmaceuticals), TRIAMTERENE AND HYDROCHLOROTHIAZIDE (PD-Rx Pharmaceuticals), TRIAMTERENE AND HYDROCHLOROTHIAZIDE (PD-Rx Pharmaceuticals), TRIAMTERENE AND HYDROCHLOROTHIAZIDE (Preferred Pharmaceuticals), TRIAMTERENE AND HYDROCHLOROTHIAZIDE (Preferred Pharmaceuticals), TRIAMTERENE AND HYDROCHLOROTHIAZIDE (Preferred Pharmaceuticals), TRIAMTERENE AND HYDROCHLOROTHIAZIDE (Proficient Rx LP), TRIAMTERENE AND HYDROCHLOROTHIAZIDE (Proficient Rx LP), TRIAMTERENE AND HYDROCHLOROTHIAZIDE (REMEDYREPACK), TRIAMTERENE AND HYDROCHLOROTHIAZIDE (REMEDYREPACK), TRIAMTERENE AND HYDROCHLOROTHIAZIDE (RPK Pharmaceuticals), TRIAMTERENE AND HYDROCHLOROTHIAZIDE (RPK Pharmaceuticals), TRIAMTERENE AND HYDROCHLOROTHIAZIDE (RPK Pharmaceuticals), TRIAMTERENE AND HYDROCHLOROTHIAZIDE (Sandoz), TRIAMTERENE AND HYDROCHLOROTHIAZIDE (St Mary's Medical Park Pharmacy), TRIAMTERENE AND HYDROCHLOROTHIAZIDE (St. Mary's Medical Park Pharmacy), TRIAMTERENE AND HYDROCHLOROTHIAZIDE (Viona Pharmaceuticals), TRIAMTERENE AND HYDROCHLOROTHIAZIDE (Zydus Lifesciences Limited), TRIAMTERENE AND HYDROCHLOROTHIAZIDE (Zydus Lifesciences Limited), TRIAMTERENE AND HYDROCHLOROTHIAZIDE (Zydus Pharmaceuticals (USA)), TRIAMTERENE AND HYDROCHLOROTHIAZIDE (Zydus Pharmaceuticals (USA))

## Classification
* Anatomical Therapeutic Chemical (ATC) classification > C CARDIOVASCULAR SYSTEM > C03 DIURETICS > C03E DIURETICS AND POTASSIUM-SPARING AGENTS IN COMBINATION > C03EA Low-ceiling diuretics and potassium-sparing agents > C03EA01 Hydrochlorothiazide and potassium-sparing agents
* USP drug classification > Cardiovascular Agents > Cardiovascular Agents, Combinations > Hydrochlorothiazide/ Triamterene

## Comment
* Treatment of edema
* ATC code: C03EA01
* Product: D10269<US>

## Cross-references
* PubChem: 163312300
* » Japanese version   » Back
